KINESINS_KINESIN-LIKE_PROTEINS
Arabidopsis thaliana, PlantGSEA

Kinesins ,Kinesin-like proteins

Collection: other

Genes (61):
- MRH2 (Armadillo/beta-catenin repeat family protein / kinesin motor family protein)
- AT5G60930 (P-loop containing nucleoside triphosphate hydrolases superfamily protein)
- AT2G21300 (ATP binding microtubule motor family protein)
- AT1G21730 (P-loop containing nucleoside triphosphate hydrolases superfamily protein)
- AT3G10180 (P-loop containing nucleoside triphosphate hydrolases superfamily protein)
- ZCF125 (P-loop containing nucleoside triphosphate hydrolases superfamily protein)
- HIK (ATP binding microtubule motor family protein)
- AT1G63640 (P-loop nucleoside triphosphate hydrolases superfamily protein with CH (Calponin Homology) domain-containing protein)
- ATK3 (kinesin 3)
- AT2G36200 (P-loop containing nucleoside triphosphate hydrolases superfamily protein)
- AT2G21380 (Kinesin motor family protein)
- AT2G47500 (P-loop nucleoside triphosphate hydrolases superfamily protein with CH (Calponin Homology) domain-containing protein)
- AT1G18550 (ATP binding microtubule motor family protein)
- AT1G18410 (P-loop containing nucleoside triphosphate hydrolases superfamily protein)
- ATK1 (kinesin 1)
- AT3G51150 (ATP binding microtubule motor family protein)
- AT2G28620 (P-loop containing nucleoside triphosphate hydrolases superfamily protein)
- AT1G73860 (P-loop containing nucleoside triphosphate hydrolases superfamily protein)
- ATK2 (kinesin 2)
- AT5G42490 (ATP binding microtubule motor family protein)
- AT3G49650 (P-loop containing nucleoside triphosphate hydrolases superfamily protein)
- AT4G39050 (Kinesin motor family protein)
- TES (ATP binding microtubule motor family protein)
- AT3G45850 (P-loop containing nucleoside triphosphate hydrolases superfamily protein)
- AT5G41310 (P-loop nucleoside triphosphate hydrolases superfamily protein with CH (Calponin Homology) domain-containing protein)
- KINESIN-12B (phragmoplast-associated kinesin-related protein)
- ARK3 (armadillo repeat kinesin 3)
- AT5G06670 (P-loop containing nucleoside triphosphate hydrolases superfamily protein)
- AT3G10310 (P-loop nucleoside triphosphate hydrolases superfamily protein with CH (Calponin Homology) domain-containing protein)
- AT5G02370 (ATP binding microtubule motor family protein)
- AT3G12020 (P-loop containing nucleoside triphosphate hydrolases superfamily protein)
- KAC1 (kinesin like protein for actin based chloroplast movement 1)
- AT4G38950 (ATP binding microtubule motor family protein)
- KP1 (kinesin-like protein 1)
- KICP-02 (ATP binding microtubule motor family protein)
- KAC2 (kinesin like protein for actin based chloroplast movement 2)
- AT4G14330 (P-loop containing nucleoside triphosphate hydrolases superfamily protein)
- AT4G24170 (ATP binding microtubule motor family protein)
- POK1 (phragmoplast orienting kinesin 1)
- AT3G20150 (Kinesin motor family protein)
- AT3G44050 (P-loop containing nucleoside triphosphate hydrolases superfamily protein)
- AT1G20060 (ATP binding microtubule motor family protein)
- ZWI (kinesin-like calmodulin-binding protein (ZWICHEL))
- AT5G23910 (ATP binding microtubule motor family protein)
- FRA1 (P-loop containing nucleoside triphosphate hydrolases superfamily protein)
- POK2 (phragmoplast orienting kinesin 2)
- AT3G63480 (ATP binding microtubule motor family protein)
- ARK2 (armadillo repeat kinesin 2)
- ATK4 (kinesin 4)
- AT2G22610 (Di-glucose binding protein with Kinesin motor domain-containing protein)
- KINESIN-13A (P-loop containing nucleoside triphosphate hydrolases superfamily protein)
- PAKRP1 (phragmoplast-associated kinesin-related protein 1)
- AT1G09170 (P-loop nucleoside triphosphate hydrolases superfamily protein with CH (Calponin Homology) domain-containing protein)
- ATK5 (kinesin 5)
- AT1G72250 (Di-glucose binding protein with Kinesin motor domain-containing protein)
- AT5G27550 (P-loop containing nucleoside triphosphate hydrolases superfamily protein)
- AT5G27950 (P-loop containing nucleoside triphosphate hydrolases superfamily protein)
- AT1G55550 (P-loop containing nucleoside triphosphate hydrolases superfamily protein)
- AT3G16060 (ATP binding microtubule motor family protein)
- AT5G66310 (ATP binding microtubule motor family protein)
- AT2G37420 (ATP binding microtubule motor family protein)
